PLP2 (proteolipid protein 2 (colonic epithelium-enriched))
Signalling relations curated in SPIKE. Organism: Homo sapiens.

Interacts with: ELP1 (IP) [PMID 16169070]; CCR1 (Y2H) [PMID 17145710]; IKBKE (Y2H) [PMID 17145710]; VHL (Y2H) [PMID 17145710]; PRKAB1 (Y2H) [PMID 17145710]; DLGAP4 (IP) [PMID 16169070]